Targeted agents in triple negative breast cancer
Organism: Homo sapiens. WikiPathways WP5215.
Classified as: altered signaling pathway; triple-receptor negative breast cancer; breast cancer pathway

Schematic of the most relevant molecular pathways and targeted agents in tripe negative breast cancer (TNBC). Tyrosine kinase receptor is activated upon binding of growth factors leading to activation of signaling pathways. PI3K/AKT pathway and inhibitor drugs: Phosphorylated PI3K activate AKT. The activation of AKT triggers downstream protein complexes mTORC activation that initiate gene transcription and promote cell growth. AR pathway is activated in LAR subtype tumors. Platinum drugs act through DNA damaging mechanism. PARP inhibitors induce “synthetic lethality” in BRCA deficient tumors.
Pathway is based on figure figure in Vagia et al.

How the pathway is wired (the order is not curated; it follows the arrows of the diagram):
1. [RTK] leads to (PIK3CA, IRS1, PIK3R1, [PI3K])
2. [RTK] leads to GRB2
3. GRB2 leads to (SOS1, SOS2)
4. (SOS1, SOS2) leads to (HRAS, NRAS, KRAS)
5. (HRAS, NRAS, KRAS) leads to (ARAF, BRAF, RAF1)
6. (ARAF, BRAF, RAF1) leads to (MAP2K1, MAP2K2)
7. (MAP2K1, MAP2K2) leads to (MAPK1, MAPK3)
8. (MAPK1, MAPK3) inhibits TSC1:TSC2 complex
9. (MAPK1, MAPK3) leads to AR [nucleus]
10. TSC1:TSC2 complex inhibits MTOR
11. MTOR leads to MTOR:AKT1S1:RPTOR:MLST8:DEPTOR complex
12. MTOR leads to PRR5L:TELO2:MAPKAP1:MTOR:DEPTOR:RICTOR:MLST8 complex
13. MTOR:AKT1S1:RPTOR:MLST8:DEPTOR complex leads to RPS6KB1
14. MTOR:AKT1S1:RPTOR:MLST8:DEPTOR complex inhibits EIF4EBP1
15. RPS6KB1 inhibits IRS1
16. PRR5L:TELO2:MAPKAP1:MTOR:DEPTOR:RICTOR:MLST8 complex leads to (AKT1, AKT2, AKT3)
17. (AKT1, AKT2, AKT3) inhibits TSC1:TSC2 complex
18. [PI3K] leads to [PI3k] {P}
19. [PI3k] {P} leads to PDK1
20. PDK1 leads to (AKT1, AKT2, AKT3)
21. (Everolimus, Temsirolimus) inhibits MTOR:AKT1S1:RPTOR:MLST8:DEPTOR complex
22. (Buparlisib, Pictilisib, Alpelisib) inhibits [PI3k] {P}
23. Dactolisib inhibits [PI3k] {P}
24. Dactolisib inhibits MTOR
25. AKT1 leads to AR [nucleus]
26. MK2206 inhibits (AKT1, AKT2, AKT3)
27. Androgen agonists [nucleus] inhibits AR [nucleus]
28. PARP inhibitors [nucleus] inhibits (PARP1, PARP2)
29. PIP2 leads to PIP3 (catalysed by [PI3k] {P})
30. PIP3 leads to PIP2 (catalysed by PTEN)

Also drawn, without a connecting line: INPP4B

Members (38): MTOR, PIK3CA, PRR5L, IRS1, MAPK1, AKT1S1, PDK1, RPS6KB1, TSC1, HRAS, TELO2, MAP2K1, GRB2, INPP4B, PARP1, AKT1, MAPKAP1, MAPK3, PTEN, PIK3R1, MAP2K2, EIF4EBP1, ARAF, TSC2, RPTOR, MLST8, DEPTOR, RICTOR, AR, PARP2, SOS1, SOS2, NRAS, KRAS, BRAF, RAF1, AKT2, AKT3

Compounds: Everolimus (Wikidata Q421052), Androgen agonists, Buparlisib (Wikidata Q25100534), MK2206, PIP2 (Wikidata Q3083814), Dactolisib (Wikidata Q4835503), Pictilisib (Wikidata Q27088388), Temsirolimus (Wikidata Q7699074), Alpelisib (Wikidata Q27074391), PIP3 (Wikidata Q3078767), PARP inhibitors

Linked pathways: RTK; PI3k; PI3K
Diagram labels: mTORC1; mTORC2
References:
- Vagia E et al. (2020) The Landscape of Targeted Therapies in TNBC. Cancers (Basel). PMID 32276534